MMP13 (matrix metallopeptidase 13 (collagenase 3))
Signalling relations curated in SPIKE. Organism: Homo sapiens.

Member of: MMPs (family)
Upstream: MIR27B inhibits (-) MMP13. ELISA [Akhtar 2010, PMID 20131257]